Expression of Glyceraldehyde-3-Phosphate Dehydrogenase Associated Cell Cycle (GACC) Genes Correlates with Cancer Stage and Poor Survival in Patients with Solid Tumors
The Expression of Glyceraldehyde-3-Phosphate Dehydrogenase Associated Cell Cycle (GACC) Genes Correlates with Cancer Stage and Poor Survival in Patients with Solid Tumors. Dunrui Wang, et al. PLoS One. 2013;8(4):e61262. PMC3631177, F2

The Figure shows the pathways of cellular glycolysis and gluconeogenesis. Oval shape text represents the metabolites of the pathways. GLC = Glucose, G6P = Glucose-6-phosphate, F6P = Fructose 6-phosphate, F1,6P = Fructose 1,6-bisphosphate, GAPD = Glyceraldehyde 3-phosphate, DHAP = Dihydroxyacetone phosphate, 1,3-BPG = 1,3-Bisphosphoglyceric acid, 3PG = Glycerate 3-phosphate, 2PG = Glycerate 2-phosphate, PEP = Phosphoenolpyruvic acid, PYR = Pyruvic acid, OXA = Oxaloacetate. Gene symbols, regulation state (↑ or ↓ if detected) and pathway (in the parentheses, G1-10: glycolysis step 1–10, BP1-3: gluconeogenesis bypass step 1–3) are indicated.

Possible Homo sapiens genes, matched automatically to the figure's text: GPI, FBP1, ALDOA
